Wnt16 (MGI:MGI:2136018)
Organism: Mus musculus
Type: Gene Ontology causal activity model

Annotated activities:
- Wnt16 acts causally upstream of or within cardiac epithelial to mesenchymal transition [mutant phenotype: PMID 19156209]
- Wnt16 acts causally upstream of or within bone remodeling [mutant phenotype: PMID 22792071]